Organism: Pseudomonas aeruginosa PAO1
Location: Cytoplasmic
General function: transposition, DNA-mediated, DNA repair
Specific function: transposase activity, DNA binding

## Reactions
IS30-Insertion-Sequences => IS30-with-Integrated-Transposon

## Gene Ontology
Function: transposase activity; DNA binding
Process: transposition, DNA-mediated; DNA repair

Protein: probable transposase (PA3993)